Text mining of the figure suggests these Homo sapiens genes: GRB2, LAT, CD4, LCK, ZAP70, ITK, PDK1, PLCG1, CDC42, DEPTOR

Caption: Schematic of T-cell receptor (TCR) signaling pathways and downstream effector cascades. Upon antigen recognition, the TCR/CD3 complex activates lymphocyte-specific protein tyrosine kinase (LCK) and ZAP70, initiating multiple downstream signaling cascades. These include the LAT–GRB2–Ras–ERK pathway, PLCγ1-mediated pathway, PI3K–AKT–mTOR axis, and Vav–Rac–JNK module. Collectively, these pathways regulate T-cell activation, proliferation, cytoskeletal reorganization, and effector functions
Paper: Unraveling the immune response in optic nerve injury: implications for retinal ganglion cell protection. Kexin Xu, et al. Front Immunol. 2025 Dec 01;16(NA). PMC12702764, F1
Pathway figure: T-cell receptor (TCR) signaling pathways and downstream effector cascades
